Transcription factor: RUNX1 (RUNX family transcription factor 1)
Organism: Homo sapiens
Source: CollecTRI
Content: signed transcription factor to target gene interactions collected from curated and text-mined resources

Activated targets (56):
- ALOX12 (arachidonate 12-lipoxygenase, 12S type): ExTRI, Pavlidis2021, TRRUST; PMID 20181616
- ART1 (ADP-ribosyltransferase 1): Pavlidis2021; PMID 11396961
- BAALC (BAALC binder of MAP3K1 and KLF4): SIGNOR, TRRUST; PMID 22493267
- BIRC5 (baculoviral IAP repeat containing 5): ExTRI, NTNU curated; PMID 18687517
- BLK (BLK proto-oncogene, Src family tyrosine kinase): ExTRI, NTNU curated, Pavlidis2021; PMID 10455134, 14970218
- C16orf54 (chromosome 16 open reading frame 54): Pavlidis2021; PMID 21498670
- CD2 (CD2 molecule): Pavlidis2021; PMID 20385820
- CD34 (CD34 molecule): ExTRI, GOA, TRRUST; PMID 21873977, 23974199
- CD69 (CD69 molecule): GEREDB; PMID 19689732
- CD79A (CD79a molecule): ExTRI, Pavlidis2021; PMID 15361869, 20385820
- CDKN2A (cyclin dependent kinase inhibitor 2A): ExTRI, Pavlidis2021, SIGNOR; PMID 10851069, 12091906, 12732181, 18276842, 21757616, 23673926
- CEBPA (CCAAT enhancer binding protein alpha): ExTRI, NTNU curated, Pavlidis2021; PMID 11283671, 17894555, 22451420
- CELA2A (chymotrypsin like elastase 2A): Pavlidis2021; PMID 16247445
- CLDN5 (claudin 5): Pavlidis2021; PMID 25452107
- CSF1R (colony stimulating factor 1 receptor): ExTRI, Pavlidis2021, TRRUST; PMID 16007221, 17589498, 8577711, 8585955, 9209363
- CSF2 (colony stimulating factor 2): CytReg, ExTRI, TRRUST; PMID 12475968, 15123671, 20439113, 20506188, 8545124, 8876234
- CTSK (cathepsin K): ExTRI, NTNU curated; PMID 21723253
- ELANE (elastase, neutrophil expressed): ExTRI, SIGNOR, TRRUST; PMID 14594802, 16247445, 9710117
- ERAP1 (endoplasmic reticulum aminopeptidase 1): ExTRI, NTNU curated; PMID 15019837
- FHL2 (four and a half LIM domains 2): ExTRI, NTNU curated, TRRUST; PMID 18768464
- FOS (Fos proto-oncogene, AP-1 transcription factor subunit): ExTRI, NTNU curated; PMID 10100620, 15156182
- GP1BA (glycoprotein Ib platelet subunit alpha): SIGNOR, TRRUST; PMID 17725493
- HAPLN1 (hyaluronan and proteoglycan link protein 1): ExTRI, TFactS; PMID 20339004
- HHEX (hematopoietically expressed homeobox): SIGNOR; PMID 28213513
- HTR2C (5-hydroxytryptamine receptor 2C): Pavlidis2021; PMID 17377532
- IER3 (immediate early response 3): ExTRI, NTNU curated; PMID 16368886
- IFNG (interferon gamma): CytReg, ExTRI, GEREDB, IntAct, Pavlidis2021; PMID 17195845, 17377532, 19689732
- IGLL1 (immunoglobulin lambda like polypeptide 1): Pavlidis2021; PMID 20385820
- IGLL5 (immunoglobulin lambda like polypeptide 5): Pavlidis2021; PMID 20385820
- IKZF3 (IKAROS family zinc finger 3): Pavlidis2021; PMID 20385820
- IL17A (interleukin 17A): CytReg, ExTRI; PMID 18849990, 21151104
- IL2 (interleukin 2): CytReg, ExTRI, GEREDB, IntAct, Pavlidis2021, TRRUST; PMID 17377532, 17466384, 21292764, 22253733
- IL4 (interleukin 4): CytReg, GEREDB; PMID 17195845, 19689732
- IL7R (interleukin 7 receptor): Pavlidis2021; PMID 24374627
- ITGA2B (integrin subunit alpha 2b): ExTRI, SIGNOR, TRRUST; PMID 12576332, 15556282, 17725493, 18316480, 22554697
- ITGAX (integrin subunit alpha X): ExTRI, TFactS; PMID 12935984
- JUN (Jun proto-oncogene, AP-1 transcription factor subunit): TRRUST; PMID 20959602
- KIT (KIT proto-oncogene, receptor tyrosine kinase): ExTRI, SIGNOR; PMID 21076613, 30500954
- LGALS3 (galectin 3): ExTRI, NTNU curated, TFactS, TRRUST; PMID 19020999
- LIFR (LIF receptor subunit alpha): Pavlidis2021; PMID 26060100
- LTB4R (leukotriene B4 receptor): ExTRI, GEREDB; PMID 20395453
- MECOM (MDS1 and EVI1 complex locus): NTNU curated, SIGNOR, TRRUST; PMID 22689058
- MYH9 (myosin heavy chain 9): Pavlidis2021; PMID 22898599
- MYL9 (myosin light chain 9): ExTRI, NTNU curated, Pavlidis2021, TRRUST; PMID 20876458, 22898599
- NFE2 (nuclear factor, erythroid 2): ExTRI, Pavlidis2021; PMID 20339092
- OCLN (occludin): Pavlidis2021; PMID 25452107
- PF4V1 (platelet factor 4 variant 1): CytReg, Pavlidis2021; PMID 21129147
- PRKCQ (protein kinase C theta): DoRothEA-A, ExTRI, Pavlidis2021, TRRUST; PMID 20019798, 21252065
- PTGS2 (prostaglandin-endoperoxide synthase 2): ExTRI, NTNU curated; PMID 19342459
- SMAD6 (SMAD family member 6): ExTRI, Pavlidis2021; PMID 21576367
- SOX5 (SRY-box transcription factor 5): GEREDB; PMID 20181744
- SOX6 (SRY-box transcription factor 6): GEREDB; PMID 20181744
- SPI1 (Spi-1 proto-oncogene): ExTRI, GEREDB, GOA, Pavlidis2021, SIGNOR, TRRUST; PMID 12576332, 17994017, 18316480, 19208846, 19339695, 20972335, 23817177, 24037986
- TJP1 (tight junction protein 1): Pavlidis2021; PMID 25452107
- TRPV1 (transient receptor potential cation channel subfamily V member 1): ExTRI, NTNU curated; PMID 22216140, 23018770
- VPREB1 (V-set pre-B cell surrogate light chain 1): Pavlidis2021; PMID 20385820

Repressed targets (25):
- ANKRD26 (ankyrin repeat domain 26): SIGNOR; PMID 24430186
- SERPINB13 (serpin family B member 13): ExTRI, Pavlidis2021; PMID 21723253
- IL3 (interleukin 3): CytReg, DoRothEA-A, ExTRI, TRRUST; PMID 10023677, 11997340, 15735013, 20506188, 8180380, 9036972
- NF1 (neurofibromin 1): ExTRI, TRRUST; PMID 15988004
- MAD2L1 (mitotic arrest deficient 2 like 1): TRRUST; PMID 20190817
- MYH10 (myosin heavy chain 10): TRRUST; PMID 22395608
- SOCS3 (suppressor of cytokine signaling 3): ExTRI, Pavlidis2021; PMID 23034403
- TNFSF10 (TNF superfamily member 10): CytReg, ExTRI; PMID 23492767
- CDKN1C (cyclin dependent kinase inhibitor 1C): ExTRI, NTNU curated; PMID 23487742
- CD4 (CD4 molecule): ExTRI, GEREDB, NTNU curated; PMID 12464175, 12796513, 15034051, 16314494, 16652147, 18039856, 19180471, 19689732, 19917773, 24792354
- CTLA4 (cytotoxic T-lymphocyte associated protein 4): Pavlidis2021; PMID 17377532
- LAT2 (linker for activation of T cells family member 2): ExTRI, NTNU curated; PMID 24586690
- SLC22A17 (solute carrier family 22 member 17): ExTRI, NTNU curated, Pavlidis2021; PMID 19229297
- KDR (kinase insert domain receptor): GEREDB; PMID 15928041
- CDKN2B (cyclin dependent kinase inhibitor 2B): ExTRI, NTNU curated; PMID 17283131, 23487742
- SYMPK (symplekin scaffold protein): TRRUST; PMID 19328795
- FLT3 (fms related receptor tyrosine kinase 3): GEREDB; PMID 17485549
- CDKN1A (cyclin dependent kinase inhibitor 1A): ExTRI, GEREDB, NTNU curated; PMID 10617663, 23150456, 23487742
- VEGFA (vascular endothelial growth factor A): ExTRI, GEREDB, TRRUST; PMID 17684492, 21447743, 23752185
- SOCS4 (suppressor of cytokine signaling 4): Pavlidis2021; PMID 23034403
- CDKN1B (cyclin dependent kinase inhibitor 1B): ExTRI, NTNU curated; PMID 23487742
- CBX2 (chromobox 2): GEREDB; PMID 17823240
- TNFRSF18 (TNF receptor superfamily member 18): Pavlidis2021; PMID 17377532
- IGFBP3 (insulin like growth factor binding protein 3): ExTRI, GEREDB, Pavlidis2021; PMID 15592512
- MYC (MYC proto-oncogene, bHLH transcription factor): SIGNOR; PMID 29958106

Targets with no sign in the literature, counted as activated by default (116):
- ABCB1 (ATP binding cassette subfamily B member 1): ExTRI; PMID 15235109
- ABL1 (ABL proto-oncogene 1, non-receptor tyrosine kinase): ExTRI; PMID 19229297
- ABO (ABO, alpha 1-3-N-acetylgalactosaminyltransferase and alpha 1-3-galactosyltransferase): ExTRI; PMID 23992526
- ADA (adenosine deaminase): ExTRI; PMID 16338472
- ANGPT1 (angiopoietin 1): ExTRI; PMID 18439490
- ANXA1 (annexin A1): ExTRI, NTNU curated; PMID 17464329
- AQP1 (aquaporin 1 (Colton blood group)): ExTRI; PMID 18271940
- ATP7A (ATPase copper transporting alpha): ExTRI; PMID 23717578
- BCL2 (BCL2 apoptosis regulator): ExTRI; PMID 10208431, 23673926, 24370018, 8943060
- BCL2L1 (BCL2 like 1): ExTRI; PMID 21980434, 23770046
- BCR (BCR activator of RhoGEF and GTPase): ExTRI; PMID 19229297
- BGLAP (bone gamma-carboxyglutamate protein): ExTRI, GEREDB; PMID 8537354, 8643513
- BPI (bactericidal permeability increasing protein): TRRUST; PMID 14623259
- CALCA (calcitonin related polypeptide alpha): ExTRI; PMID 21906677
- CBFA2T2 (CBFA2/RUNX1 partner transcriptional co-repressor 2): ExTRI; PMID 22443175
- CBFA2T3 (CBFA2/RUNX1 partner transcriptional co-repressor 3): ExTRI; PMID 21518930
- CCL3 (C-C motif chemokine ligand 3): CytReg, ExTRI, SIGNOR, TRRUST; PMID 12560229, 12771199, 20506188, 22253733
- CCND2 (cyclin D2): TRRUST; PMID 19379567
- CCND3 (cyclin D3): ExTRI; PMID 14747476, 16287839
- CD160 (CD160 molecule): GEREDB; PMID 19626042
- CD44 (CD44 molecule (IN blood group)): ExTRI; PMID 17657222
- CD6 (CD6 molecule): ExTRI, TRRUST; PMID 19446338
- CD8A (CD8 subunit alpha): ExTRI; PMID 15034051
- CDH1 (cadherin 1): ExTRI; PMID 16116478, 23189137
- CDK4 (cyclin dependent kinase 4): ExTRI; PMID 10851069
- CDK6 (cyclin dependent kinase 6): ExTRI; PMID 17431401
- CDKN2C (cyclin dependent kinase inhibitor 2C): ExTRI; PMID 18276842
- CLDN1 (claudin 1): ExTRI; PMID 23517670
- CR1 (complement C3b/C4b receptor 1 (Knops blood group)): ExTRI; PMID 10533284, 10597047, 12220513
- CREBBP (CREB binding lysine acetyltransferase): ExTRI; PMID 11568182, 9606182
- CSF1 (colony stimulating factor 1): ExTRI, TRRUST; PMID 7969146, 8622667, 9632776
- CSF3 (colony stimulating factor 3): ExTRI; PMID 23250858
- CTSG (cathepsin G): ExTRI; PMID 22641217
- DTX1 (deltex E3 ubiquitin ligase 1): ExTRI; PMID 18941217
- EPOR (erythropoietin receptor): ExTRI; PMID 21900195
- ETV6 (ETS variant transcription factor 6): ExTRI; PMID 10597047
- EYA4 (EYA transcriptional coactivator and phosphatase 4): Pavlidis2021; PMID 27231175
- FGFR1 (fibroblast growth factor receptor 1): ExTRI; PMID 18474616
- FOXP3 (forkhead box P3): ExTRI, NTNU curated; PMID 19917773
- FPGS (folylpolyglutamate synthase): ExTRI; PMID 20538338
- FXYD2 (FXYD domain containing ion transport regulator 2): ExTRI; PMID 22253804
- GADD45A (growth arrest and DNA damage inducible alpha): ExTRI; PMID 21836608
- GATA1 (GATA binding protein 1): ExTRI; PMID 21906677
- GATA2 (GATA binding protein 2): ExTRI; PMID 16995417
- GATA3 (GATA binding protein 3): ExTRI; PMID 12835475, 16995417
- GFI1 (growth factor independent 1 transcriptional repressor): ExTRI, NTNU curated; PMID 20516218, 24014243
- GFRA2 (GDNF family receptor alpha 2): ExTRI; PMID 22216140
- GZMB (granzyme B): ExTRI; PMID 17325341
- HBZ (hemoglobin subunit zeta): ExTRI; PMID 21705495
- HES1 (hes family bHLH transcription factor 1): ExTRI; PMID 21906677
- HLA-E (major histocompatibility complex, class I, E): ExTRI; PMID 15699141
- IL10 (interleukin 10): ExTRI; PMID 19699159
- IL19 (interleukin 19): ExTRI; PMID 16631120
- IL22 (interleukin 22): ExTRI; PMID 24145030
- IL2RA (interleukin 2 receptor subunit alpha): Pavlidis2021; PMID 17377532, 20385820
- ITGAL (integrin subunit alpha L): ExTRI; PMID 10882733
- ITGB2 (integrin subunit beta 2): TRRUST; PMID 12855590
- JUND (JunD proto-oncogene, AP-1 transcription factor subunit): ExTRI; PMID 15051730
- KAT2B (lysine acetyltransferase 2B): ExTRI; PMID 11568182, 20363750
- KLF4 (KLF transcription factor 4): ExTRI, TRRUST; PMID 19328795
- KLK3 (kallikrein related peptidase 3): DoRothEA-A, ExTRI, HTRI, TRRUST; PMID 16237704
- KRAS (KRas proto-oncogene, GTPase): ExTRI; PMID 10080908
- KRT1 (keratin 1): ExTRI; PMID 22673192
- LCP2 (lymphocyte cytosolic protein 2): DoRothEA-A; PMID 20019798
- LITAF (lipopolysaccharide induced TNF factor): ExTRI; PMID 21836606
- LYZ (lysozyme): ExTRI; PMID 17000900
- MAPK1 (mitogen-activated protein kinase 1): ExTRI; PMID 16926135
- MCF2L2 (MCF.2 cell line derived transforming sequence-like 2): ExTRI; PMID 21906677
- MPL (MPL proto-oncogene, thrombopoietin receptor): ExTRI, GEREDB, Pavlidis2021, TRRUST; PMID 15741216, 18687690
- MPO (myeloperoxidase): TRRUST; PMID 11023523
- MYSM1 (Myb like, SWIRM and MPN domains 1): ExTRI; PMID 24014243
- NCAM1 (neural cell adhesion molecule 1): ExTRI, GEREDB, TRRUST; PMID 16892559, 17431130, 19235015
- NFKB1 (nuclear factor kappa B subunit 1): TRRUST; PMID 19686049
- NHERF1 (NHERF family PDZ scaffold protein 1): ExTRI; PMID 21166663
- NTRK1 (neurotrophic receptor tyrosine kinase 1): ExTRI; PMID 21906677
- NUCB2 (nucleobindin 2): ExTRI, NTNU curated; PMID 20030931
- P2RX3 (purinergic receptor P2X 3): ExTRI; PMID 21678417
- PCGF1 (polycomb group ring finger 1): ExTRI; PMID 22411870
- PF4 (platelet factor 4): ExTRI, GEREDB, Pavlidis2021, TRRUST; PMID 17150917, 21129147, 23848403
- PIK3CD (phosphatidylinositol-4,5-bisphosphate 3-kinase catalytic subunit delta): TRRUST; PMID 19638627
- PIK3CG (phosphatidylinositol-4,5-bisphosphate 3-kinase catalytic subunit gamma): ExTRI; PMID 21738486
- PLEK (pleckstrin): ExTRI; PMID 17628529
- PML (PML nuclear body scaffold): ExTRI; PMID 15331439
- POLR2F (RNA polymerase II, I and III subunit F): ExTRI; PMID 16314494
- PRKACA (protein kinase cAMP-activated catalytic subunit alpha): ExTRI; PMID 24058535
- PRKCB (protein kinase C beta): DoRothEA-A, ExTRI, HTRI; PMID 14561740
- PRR5L (proline rich 5 like): DoRothEA-A; PMID 20019798
- PTEN (phosphatase and tensin homolog): ExTRI; PMID 22934838
- RARB (retinoic acid receptor beta): ExTRI; PMID 16832676, 19843176
- RELA (RELA proto-oncogene, NF-kB subunit): ExTRI, TRRUST; PMID 19686049, 22581859
- RET (ret proto-oncogene): ExTRI; PMID 21906677
- RGCC (regulator of cell cycle): ExTRI, GEREDB; PMID 18308847
- RHD (Rh blood group D antigen): ExTRI; PMID 10023677
- RSPO3 (R-spondin 3): Pavlidis2021; PMID 26735887
- RUNX1 (RUNX family transcription factor 1): ExTRI; PMID 10717473, 12771199, 14970218, 16964375, 17213321, 17592252, 17692541, 18271940, 18474616, 19321859, 21576367, 21750091 and 6 more
- RUNX1T1 (RUNX1 partner transcriptional co-repressor 1): ExTRI; PMID 15489901, 15735013, 17692541, 9447981
- RUNX3 (RUNX family transcription factor 3): ExTRI; PMID 16964375, 18663147
- SFRP1 (secreted frizzled related protein 1): ExTRI; PMID 22031861
- SH3GL1 (SH3 domain containing GRB2 like 1, endophilin A2): ExTRI; PMID 16990610
- SIN3A (SIN3 transcription regulator family member A): ExTRI; PMID 21518930
- SIRT1 (sirtuin 1): ExTRI; PMID 21555002
- SKP1 (S-phase kinase associated protein 1): ExTRI; PMID 16314494
- SLC22A4 (solute carrier family 22 member 4): ExTRI, TRRUST; PMID 15184985, 17142562, 18328148
- SMARCA4 (SWI/SNF related BAF chromatin remodeling complex subunit ATPase 4): ExTRI; PMID 14555651
- SPEN (spen family transcriptional repressor): ExTRI; PMID 18332109
- SPP1 (secreted phosphoprotein 1): ExTRI; PMID 14712233
- SUMO1 (small ubiquitin like modifier 1): ExTRI; PMID 23770046
- TCF12 (transcription factor 12): ExTRI; PMID 18456661
- TIE1 (tyrosine kinase with immunoglobulin like and EGF like domains 1): ExTRI; PMID 18439490
- TIMP1 (TIMP metallopeptidase inhibitor 1): ExTRI, GEREDB, NTNU curated, TRRUST; PMID 15051730
- TNFAIP6 (TNF alpha induced protein 6): ExTRI; PMID 22713854
- TP53 (tumor protein p53): ExTRI; PMID 23148227
- TPO (thyroid peroxidase): ExTRI; PMID 16368886
- TRAF6 (TNF receptor associated factor 6): ExTRI; PMID 18768464
- TRB (T cell receptor beta locus): ExTRI; PMID 15749889
- WNT5A (Wnt family member 5A): ExTRI; PMID 22040971
